LY9: pathway-derived functional interactions
Reactome functional interaction network. Organism: Homo sapiens.

- LY9 is acted on by [expression control] MEF2C.